Carbohydrate metabolism in an organism that the file does not name
Subsystem of OptFlux repository model iMZ1055, a genome-scale metabolic model of an organism that the file does not name. It holds 183 reactions and 215 genes.

- H2O + Salicin 6-phosphate => D-Glucose 6-phosphate + Salicyl alcohol in the cytoplasm. 6-phospho-beta-glucosidase (celF, bglA) (EC 3.2.1.86), encoded by BMWSH_1834 or BMWSH_4226 or BMWSH_4478.
- D-Glucose 6-phosphate <=> D-Glucose 1-phosphate in the cytoplasm. alpha-D-Glucose 1-phosphate 1,6-phosphomutase (EC 5.4.2.2), encoded by BMWSH_0062 or BMWSH_4109 or BMWSH_4698.
- H+ + D-Glucose 1-phosphate + UTP => Diphosphate + UDP-glucose in the cytoplasm. UTP-glucose-1-phosphate uridylyltransferase (galU) (EC 2.7.7.9), encoded by BMWSH_0148 or BMWSH_3139 or BMWSH_3719.
- 2 NAD+ + H2O + UDP-glucose => 2 NADH + 3 H+ + UDP-glucuronate in the cytoplasm. UDPglucose 6-dehydrogenase (EC 1.1.1.22), encoded by BMWSH_4111.
- UDP-glucose + alpha-D-Galactose 1-phosphate <=> D-Glucose 1-phosphate + UDP-D-galactose in the cytoplasm. glucokinase (EC 2.7.7.12), encoded by BMWSH_4566.
- H+ + ATP + D-Glucose 1-phosphate => Diphosphate + ADP-glucose in the cytoplasm. ADP-glucose synthase (EC 2.7.7.27), encoded by peg.375 and peg.376.
- ADP-glucose => H+ + ADP + glycogen in the cytoplasm. glycogen synthase (EC 2.4.1.21), encoded by BMWSH_0350.
- ADP-glucose + Amylose(n) => H+ + ADP + Amylose(n+1) in the cytoplasm. starch synthase (EC 2.4.1.21), encoded by BMWSH_0350.
- Amylose(n+1) => Starch(n) in the cytoplasm. 1,4-alpha-glucan branching enzyme (EC 2.4.1.18), encoded by BMWSH_0349.
- Starch(n) => Dextrin(n) + Starch(n-1) in the cytoplasm. alpha-amylase (EC 3.2.1.1), encoded by BMWSH_0036 or BMWSH_2720.
- 2 H2O + Dextrin(n) => 2 D-Glucose + Dextrin(n-1) in the cytoplasm. alpha-amylase (EC 3.2.1.1), encoded by BMWSH_0036 or BMWSH_2720.
- ATP + D-Glucose => H+ + ADP + D-Glucose 6-phosphate in the cytoplasm. glucokinase (EC 2.7.1.2), encoded by BMWSH_0734.
- D-Glucose 6-phosphate <=> D-Fructose 6-phosphate in the cytoplasm. glucose-6-phosphate isomerase (EC 5.3.1.9), encoded by BMWSH_0336 or BMWSH_3193.
- ATP + D-Fructose 6-phosphate => H+ + ADP + D-Fructose 1,6-bisphosphate in the cytoplasm. 6-phosphofructokinase (pfk) (EC 2.7.1.11), encoded by BMWSH_1235.
- H2O + D-Fructose 1,6-bisphosphate => Orthophosphate + D-Fructose 6-phosphate in the cytoplasm. fructose-1,6-bisphosphatase (EC 3.1.3.11), encoded by BMWSH_1781.
- D-Fructose 6-phosphate <=> D-arabino-3-Hexulose 6-phosphate in the cytoplasm. 6-phospho-3-hexuloisomerase (EC 5.3.1.27), encoded by BMWSH_4351.
- D-arabino-3-Hexulose 6-phosphate <=> Formaldehyde + D-Ribulose 5-phosphate in the cytoplasm. 3-hexulose-6-phosphate synthase (hxlA) (EC 4.1.2.43), encoded by BMWSH_3691 or BMWSH_4350.
- D-Ribulose 5-phosphate <=> D-Xylulose 5-phosphate in the cytoplasm. ribulose-phosphate 3-epimerase (EC 5.1.3.1), encoded by BMWSH_0994.
- D-Erythrose 4-phosphate + D-Xylulose 5-phosphate <=> D-Glyceraldehyde 3-phosphate + D-Fructose 6-phosphate in the cytoplasm. transketolase (tktA, tktB) (EC 2.2.1.1), encoded by BMWSH_1144 or BMWSH_1923.
- D-Glyceraldehyde 3-phosphate + Sedoheptulose 7-phosphate <=> D-Erythrose 4-phosphate + D-Fructose 6-phosphate in the cytoplasm. transaldolase (EC 2.2.1.2), encoded by BMWSH_0107 or BMWSH_3399.
- NADH + H+ + D-Fructose 6-phosphate <=> NAD+ + D-Mannitol 1-phosphate in the cytoplasm. mannitol-1-phosphate 5-dehydrogenase (EC 1.1.1.17), encoded by BMWSH_5029.
- D-Fructose 6-phosphate <=> D-Mannose 6-phosphate in the cytoplasm. mannose-6-phosphate isomerase (manA) (EC 5.3.1.8), encoded by BMWSH_4110 or BMWSH_4114.
- D-Mannose 6-phosphate <=> D-Mannose 1-phosphate in the cytoplasm. phosphomannomutase (EC 5.4.2.8), encoded by BMWSH_0727.
- H+ + D-Mannose 1-phosphate + GTP <=> Diphosphate + GDP-mannose in the cytoplasm. mannose-1-phosphate guanylyltransferase (EC 2.7.7.13), encoded by BMWSH_0727.
- L-Glutamine + D-Fructose 6-phosphate => L-Glutamate + D-Glucosamine 6-phosphate in the cytoplasm. glucosamine-fructose-6-phosphate aminotransferase (isomerizing) (glmS) (EC 2.6.1.16), encoded by BMWSH_5036.
- D-Glucosamine 6-phosphate <=> alpha-D-Glucosamine 1-phosphate in the cytoplasm. phosphoglycerate mutase (gpm) (EC 5.4.2.10), encoded by peg.5106.
- Acetyl-CoA + alpha-D-Glucosamine 1-phosphate => H+ + CoA + N-Acetyl-alpha-D-glucosamine 1-phosphate in the cytoplasm. bifunctional UDP-N-acetylglucosamine pyrophosphorylase / Glucosamine-1-phosphate N-acetyltransferase (EC 2.3.1.157), encoded by BMWSH_5161.
- H+ + UTP + N-Acetyl-alpha-D-glucosamine 1-phosphate => Diphosphate + UDP-N-acetyl-D-glucosamine in the cytoplasm. bifunctional UDP-N-acetylglucosamine pyrophosphorylase / Glucosamine-1-phosphate N-acetyltransferase (EC 2.7.7.23), encoded by BMWSH_5161.
- H2O + UDP-N-acetyl-D-glucosamine => H+ + UDP + N-Acetyl-D-mannosamine in the cytoplasm. UDP-N-acetylglucosamine 2-epimerase (wecB) (EC 5.1.3.14), encoded by BMWSH_0120 or BMWSH_p10059.
- UDP-N-acetyl-D-glucosamine => UDP-N-acetyl-D-mannosamine in the cytoplasm. UDP-N-acetylglucosamine 2-epimerase (wecB) (EC 5.1.3.14), encoded by BMWSH_0120 or BMWSH_p10059.
- 2 NAD+ + H2O + UDP-N-acetyl-D-mannosamine <=> 2 NADH + 3 H+ + UDP-N-acetyl-D-mannosaminouronate in the cytoplasm. UDP-N-acetyl-D-mannosaminuronic acid dehydrogenase, encoded by BMWSH_0149.
- Phosphoenolpyruvate + UDP-N-acetyl-D-glucosamine => Orthophosphate + UDP-N-acetyl-3-(1-carboxyvinyl)-D-glucosamine in the cytoplasm. UDP-N-acetylglucosamine 1-carboxyvinyltransferase (murA) (EC 2.5.1.7), encoded by BMWSH_0108 or BMWSH_0134.
- H+ + NADPH + UDP-N-acetyl-3-(1-carboxyvinyl)-D-glucosamine => NADP+ + UDP-N-acetylmuramate in the cytoplasm. UDP-N-acetylmuramate dehydrogenase (EC 1.1.1.158), encoded by BMWSH_0952.
- UDP-N-acetyl-D-glucosamine => UDP-N-acetyl-D-galactosamine in the cytoplasm. uridine 5'-diphospho-N-acetylglucosamine-4-epimerase (EC 5.1.3.7), no gene assigned.
- H2O + D-Glucosamine 6-phosphate => Ammonia + D-Fructose 6-phosphate in the cytoplasm. glucosamine-6-phosphate deaminase (nagB) (EC 3.5.99.6), encoded by BMWSH_3188 or BMWSH_4066.
- H+ + threo-3-methyl-L-aspartate <=> L-Glutamate in the cytoplasm. Methylaspartate mutase (EC 5.4.99.1), no gene assigned.
- D-Fructose 1,6-bisphosphate <=> D-Glyceraldehyde 3-phosphate + Dihydroxyacetone phosphate in the cytoplasm. fructose-bisphosphate aldolase (EC 4.1.2.13), encoded by BMWSH_0106.
- D-Glyceraldehyde 3-phosphate <=> Dihydroxyacetone phosphate in the cytoplasm. triosephosphate isomerase (TIM) (EC 5.3.1.1), encoded by BMWSH_0226.
- D-Fructose 1-phosphate <=> Dihydroxyacetone phosphate + D-Glyceraldehyde in the cytoplasm. fructose-bisphosphate aldolase (EC 4.1.2.13), encoded by BMWSH_0106.
- Dihydroxyacetone phosphate => Orthophosphate + Methylglyoxal in the cytoplasm. glycerone-phosphate phosphate-lyase (methylglyoxal-forming) (EC 4.2.3.3), encoded by BMWSH_3845.
- Glutathione + Methylglyoxal <=> (R)-S-Lactoylglutathione in the cytoplasm. lactoylglutathione lyase (EC 4.4.1.5), encoded by BMWSH_0339 or BMWSH_1819.
- D-Tagatose 1,6-bisphosphate <=> D-Glyceraldehyde 3-phosphate + Dihydroxyacetone phosphate in the cytoplasm. D-tagatose 1,6-bisphosphate D-glyceraldehyde-3-phosphate-lyase (glycerone-phosphate-forming) (EC 4.1.2.40), no gene assigned.
- NAD+ + Orthophosphate + D-Glyceraldehyde 3-phosphate <=> NADH + H+ + 3-Phospho-D-glyceroyl phosphate in the cytoplasm. glyceraldehyde 3-phosphate dehydrogenase (gapA) (EC 1.2.1.12), encoded by BMWSH_0224 or BMWSH_0491.
- ADP + 3-Phospho-D-glyceroyl phosphate <=> ATP + 3-Phospho-D-glycerate in the cytoplasm. phosphoglycerate kinase (pgk) (EC 2.7.2.3), encoded by BMWSH_0225.
- 2-Phospho-D-glycerate <=> 3-Phospho-D-glycerate in the cytoplasm. phosphoglycerate mutase (EC 5.4.2.1), encoded by BMWSH_0227 or BMWSH_1407 or BMWSH_4679.
- H2O + NADP+ + D-Glyceraldehyde 3-phosphate => 2 H+ + NADPH + 3-Phospho-D-glycerate in the cytoplasm. glyceraldehyde-3-phosphate dehydrogenase (NADP) (gapN) (EC 1.2.1.9), encoded by BMWSH_3402.
- D-Xylulose 5-phosphate + D-Ribose 5-phosphate <=> D-Glyceraldehyde 3-phosphate + Sedoheptulose 7-phosphate in the cytoplasm. transketolase (tktA, tktB) (EC 2.2.1.1), encoded by BMWSH_1144 or BMWSH_1923.
- 2-Deoxy-D-ribose 5-phosphate <=> D-Glyceraldehyde 3-phosphate + Acetaldehyde in the cytoplasm. deoxyribose-phosphate aldolase (EC 4.1.2.4), encoded by BMWSH_2415.
- NAD+ + Ethanol <=> NADH + H+ + Acetaldehyde in the cytoplasm. alcohol dehydrogenase (EC 1.1.1.1), encoded by BMWSH_1505.
- NAD+ + H2O + Acetaldehyde => NADH + 2 H+ + Acetate in the cytoplasm. aldehyde dehydrogenase (NAD+) (EC 1.2.1.3), encoded by BMWSH_1811 or BMWSH_2860 or BMWSH_3108 or BMWSH_3238 or BMWSH_3664.
- H+ + ATP + CoA + Acetate => AMP + Diphosphate + Acetyl-CoA in the cytoplasm. acetyl-CoA synthetase (acs) (EC 6.2.1.1), encoded by BMWSH_0436 or BMWSH_2756.
- H2O + Oxaloacetate + Acetyl-CoA <=> H+ + CoA + Citrate in the cytoplasm. citrate synthase (gltA) (EC 2.3.3.1), encoded by BMWSH_0481 or BMWSH_2122.
- Citrate <=> Isocitrate in the cytoplasm. aconitate hydratase 1 (EC 4.2.1.3), encoded by BMWSH_2649.
- NADP+ + Isocitrate <=> 2-Oxoglutarate + CO2 + NADPH in the cytoplasm. isocitrate dehydrogenase (icd) (EC 1.1.1.42), encoded by BMWSH_0482.
- NAD+ + 2-Oxoglutarate + CoA => NADH + CO2 + Succinyl-CoA in the cytoplasm. 2-oxoglutarate dehydrogenase, encoded by BMWSH_2278 and BMWSH_2279 and (BMWSH_0795 and BMWSH_3375 or BMWSH_3881).
- ATP + Succinate + CoA <=> ADP + Orthophosphate + Succinyl-CoA in the cytoplasm. succinyl-CoA synthetase (EC 6.2.1.5), encoded by BMWSH_1021 and BMWSH_1022.
- Isocitrate => Succinate + Glyoxylate in the cytoplasm. isocitrate lyase (EC 4.1.3.1), encoded by BMWSH_4623.
- H2O + Acetyl-CoA + Glyoxylate => H+ + CoA + (S)-Malate in the cytoplasm. malate synthase (EC 2.3.3.9), encoded by BMWSH_2316.
- H2O + Fumarate <=> (S)-Malate in the cytoplasm. fumarate hydratase (EC 4.2.1.2), encoded by BMWSH_2921 or BMWSH_4840.
- NAD+ + (S)-Malate <=> NADH + H+ + Oxaloacetate in the cytoplasm. malate dehydrogenase (EC 1.1.1.37), encoded by BMWSH_0483.
- ATP + Oxaloacetate => CO2 + ADP + Phosphoenolpyruvate in the cytoplasm. phosphoenolpyruvate carboxykinase (EC 4.1.1.49), encoded by BMWSH_0384.
- 2-Phospho-D-glycerate <=> H2O + Phosphoenolpyruvate in the cytoplasm. enolase (eno) (EC 4.2.1.11), encoded by BMWSH_0228.
- H+ + ADP + Phosphoenolpyruvate => Pyruvate + ATP in the cytoplasm. pyruvate kinase (pyk) (EC 2.7.1.40), encoded by BMWSH_0476 or BMWSH_3684.
- Pyruvate + NADH + H+ <=> NAD+ + L-Lactate in the cytoplasm. L-lactate dehydrogenase (EC 1.1.1.27), encoded by BMWSH_4712.
- H2O + N-Acetylmuramic acid 6-phosphate <=> L-Lactate + N-Acetyl-D-glucosamine 6-phosphate in the cytoplasm. N-acetylmuramic acid 6-phosphate etherase (EC 4.2.1.126), encoded by BMWSH_1491 or BMWSH_4221 or BMWSH_4360.
- H2O + N-Acetyl-D-glucosamine 6-phosphate => Acetate + D-Glucosamine 6-phosphate in the cytoplasm. N-acetylglucosamine-6-phosphate deacetylase (EC 3.5.1.25), encoded by BMWSH_4065.
- ATP + Acetate <=> ADP + Acetyl phosphate in the cytoplasm. acetate kinase (EC 2.7.2.1), encoded by BMWSH_0456.
- Orthophosphate + Acetyl-CoA <=> CoA + Acetyl phosphate in the cytoplasm. phosphate acetyltransferase (pta) (EC 2.3.1.8), encoded by BMWSH_0077.
- H2O + Acetyl phosphate => H+ + Orthophosphate + Acetate in the cytoplasm. Acetyl phosphate phosphohydrolase (EC 3.6.1.7), encoded by BMWSH_3031.
- Acetate + Butanoyl-CoA <=> Acetyl-CoA + Butanoic acid in the cytoplasm. acetate CoA-transferase (EC 2.8.3.8), encoded by BMWSH_1182.
- ATP + Butanoic acid <=> ADP + Butanoylphosphate in the cytoplasm. butyrate kinase (EC 2.7.2.7), encoded by BMWSH_0794.
- CoA + Butanoylphosphate <=> Orthophosphate + Butanoyl-CoA in the cytoplasm. phosphate butyryltransferase (EC 2.3.1.19), encoded by BMWSH_0792.
- Acetate + Acetoacetyl-CoA => Acetyl-CoA + Acetoacetate in the cytoplasm. acetate CoA-transferase (EC 2.8.3.8), encoded by BMWSH_1182.
- H+ + ATP + CoA + Acetoacetate => AMP + Diphosphate + Acetoacetyl-CoA in the cytoplasm. Acetoacetate:CoA ligase (AMP-forming) (EC 6.2.1.16), encoded by BMWSH_0346.
- H+ + NADPH + Acetoacetyl-CoA => NADP+ + (R)-3-Hydroxybutanoyl-CoA in the cytoplasm. acetoacetyl-CoA reductase (EC 1.1.1.36), encoded by BMWSH_4008.
- 3 (R)-3-Hydroxybutanoyl-CoA <=> 3 CoA + Poly-beta-hydroxybutyrate in the cytoplasm. polyhydroxyalkanoate synthase (EC 2.3.1.-), encoded by BMWSH_4007.
- H+ + NADPH + Acetoacetyl-CoA => NADP+ + (S)-3-Hydroxybutanoyl-CoA in the cytoplasm. 3-hydroxybutyryl-CoA dehydrogenase (EC 1.1.1.157), encoded by BMWSH_0097 or BMWSH_2877.
- NAD+ + Pyruvate + CoA => NADH + CO2 + Acetyl-CoA in the cytoplasm. pyruvate dehydrogenase, encoded by (BMWSH_3377 or BMWSH_3884) and BMWSH_3883 and (BMWSH_3376 or BMWSH_3882) and (BMWSH_0795 and BMWSH_3375 or BMWSH_3881).
- Pyruvate + ATP + HCO3- => H+ + Oxaloacetate + ADP + Orthophosphate in the cytoplasm. pyruvate carboxylase (EC 6.4.1.1), encoded by BMWSH_3861.
- H2O + Pyruvate + ATP => 2 H+ + AMP + Orthophosphate + Phosphoenolpyruvate in the cytoplasm. pyruvate, water dikinase (EC 2.7.9.2), encoded by BMWSH_3415 or BMWSH_3582.
- H2O + CO2 + Phosphoenolpyruvate => H+ + Oxaloacetate + Orthophosphate in the cytoplasm. phosphoenolpyruvate carboxylase (EC 4.1.1.31), encoded by BMWSH_4435.
- Pyruvate + H+ + O2 + Orthophosphate => H2O2 + CO2 + Acetyl phosphate in the cytoplasm. pyruvate oxidase (poxL) (EC 1.2.3.3), encoded by BMWSH_2501 or BMWSH_4101.
- Pyruvate + Glyoxylate <=> 4-Hydroxy-2-oxoglutarate in the cytoplasm. 2-dehydro-3-deoxyphosphogluconate aldolase / 4-hydroxy-2-oxoglutarate aldolase (eda) (EC 4.1.3.16, 4.1.2.14), encoded by BMWSH_2236 or BMWSH_3191.
- 2 Pyruvate + H+ => CO2 + (S)-2-Acetolactate in the cytoplasm. acetolactate synthase (EC 2.2.1.6), encoded by BMWSH_0552 and (BMWSH_0551 or BMWSH_3499 or BMWSH_4290 or BMWSH_4459).
- H+ + (S)-2-Acetolactate => CO2 + (R)-Acetoin in the cytoplasm. acetolactate decarboxylase (EC 4.1.1.5), encoded by BMWSH_4460.
- NAD+ + (R,R)-2,3-Butanediol <=> NADH + H+ + (R)-Acetoin in the cytoplasm. (R,R)-butanediol dehydrogenase, encoded by BMWSH_3373.
- NAD+ + CoA + (R)-Acetoin => NADH + H+ + Acetyl-CoA + Acetaldehyde in the cytoplasm. acetoin dehydrogenase complex, encoded by BMWSH_0433 and BMWSH_0434 and BMWSH_0435.
- NAD+ + (S)-Malate => Pyruvate + NADH + CO2 in the cytoplasm. malate dehydrogenase (oxaloacetate-decarboxylating) (EC 1.1.1.38), encoded by BMWSH_0472 or BMWSH_2086 or BMWSH_2586 or BMWSH_3181 or BMWSH_3214.
- NADH + H+ + Glyoxylate <=> NAD+ + Glycolate in the cytoplasm. glyoxylate reductase (EC 1.1.1.26), encoded by BMWSH_0298.
- O2 + Glycolate => H2O2 + Glyoxylate in the cytoplasm. glycolate oxidase (glcD) (EC 1.1.3.15), encoded by BMWSH_2313 or BMWSH_2314 or BMWSH_2315 or BMWSH_2571 or BMWSH_2572.
- H+ + 2 Glyoxylate => CO2 + 2-Hydroxy-3-oxopropanoate in the cytoplasm. glyoxalate carboligase (EC 4.1.1.47), no gene assigned.
- NAD+ + D-Glycerate <=> NADH + H+ + 2-Hydroxy-3-oxopropanoate in the cytoplasm. 2-hydroxy-3-oxopropionate reductase (EC 1.1.1.60), encoded by BMWSH_4098.
- NADP+ + D-Glycerate <=> H+ + NADPH + 2-Hydroxy-3-oxopropanoate in the cytoplasm. 2-hydroxy-3-oxopropionate reductase (EC 1.1.1.60), encoded by BMWSH_4098.
- Succinate + FAD <=> Fumarate + FADH2 in the cytoplasm. succinate:acceptor oxidoreductase (EC 1.3.99.1), encoded by BMWSH_0526 and BMWSH_0527 and BMWSH_0528.
- L-Ribulose 5-phosphate <=> D-Xylulose 5-phosphate in the cytoplasm. L-ribulose-5-phosphate 4-epimerase (araD) (EC 5.1.3.4), encoded by BMWSH_1637.
- D-Ribose 5-phosphate <=> D-Ribulose 5-phosphate in the cytoplasm. D-Ribose-5-phosphate ketol-isomerase (EC 5.3.1.6), encoded by BMWSH_4218.
- NADP+ + D-Glucose 6-phosphate => H+ + NADPH + D-Glucono-1,5-lactone 6-phosphate in the cytoplasm. glucose-6-phosphate 1-dehydrogenase (zwf) (EC 1.1.1.49), encoded by BMWSH_0069 or BMWSH_1922 or BMWSH_3324 or BMWSH_3693.
- H2O + D-Glucono-1,5-lactone 6-phosphate => H+ + 6-Phospho-D-gluconate in the cytoplasm. 6-phosphogluconolactonase (EC 3.1.1.31), encoded by BMWSH_4926.
- NADP+ + 6-Phospho-D-gluconate => CO2 + NADPH + D-Ribulose 5-phosphate in the cytoplasm. 6-phosphogluconate dehydrogenase (gnd) (EC 1.1.1.44), encoded by BMWSH_0068 or BMWSH_1924 or BMWSH_3893 or BMWSH_4499.
- NAD+ + D-Glucose => NADH + H+ + D-Glucono-1,5-lactone in the cytoplasm. glucose 1-dehydrogenase (gdh) (EC 1.1.1.47), encoded by BMWSH_1813 or BMWSH_2082 or BMWSH_4190 or BMWSH_4406.
- H2O + D-Glucono-1,5-lactone => H+ + D-Gluconic acid in the cytoplasm. D-Glucono-1,5-lactone lactonohydrolase (EC 3.1.1.17), encoded by peg.2893.
- ATP + D-Gluconic acid => H+ + ADP + 6-Phospho-D-gluconate in the cytoplasm. gluconokinase (EC 2.7.1.12), encoded by BMWSH_4498.
- H+ + NADPH + 2-dehydro-D-gluconate <=> NADP+ + D-Gluconic acid in the cytoplasm. gluconate 2-dehydrogenase, no gene assigned.
- D-Glucose <=> D-Fructose in the cytoplasm. alpha-D-Glucose aldose-ketose-isomerase (EC 5.3.1.5), no gene assigned.
- NAD+ + D-Sorbitol <=> NADH + H+ + D-Fructose in the cytoplasm. Sorbitol dehydrogenase (EC 1.1.1.14), encoded by BMWSH_2372.
- ATP + D-Fructose => H+ + ADP + D-Fructose 6-phosphate in the cytoplasm. fructokinase (scrK) (EC 2.7.1.4), encoded by BMWSH_3176 or BMWSH_4084.
- H2O + gentiobiose <=> 2 D-Glucose in the cytoplasm. Gentiobiose beta-glucosidase, no gene assigned.
- Orthophosphate + Starch(n) => D-Glucose 1-phosphate + Amylose(n) in the cytoplasm. starch phosphorylase (EC 2.4.1.1), encoded by BMWSH_0351.
- UDP-glucose <=> UDP-D-galactose in the cytoplasm. UDP-glucose 4-epimerase (galE) (EC 5.1.3.2), encoded by BMWSH_4205 or BMWSH_p10054.
- H2O + Arbutin 6-phosphate => D-Glucose 6-phosphate + p-Benzenediol in the cytoplasm. 6-phospho-beta-glucosidase (celF, bglA) (EC 3.2.1.86), encoded by BMWSH_1834 or BMWSH_4226 or BMWSH_4478.
- ATP + Deoxyribose => H+ + ADP + 2-Deoxy-D-ribose 5-phosphate in the cytoplasm. ribokinase (EC 2.7.1.15), encoded by BMWSH_4321.
- 2-Deoxy-D-ribose 5-phosphate <=> 2-Deoxy-D-ribose 1-phosphate in the cytoplasm. phosphopentomutase (deoB) (EC 5.4.2.7), encoded by BMWSH_0836.
- ATP + D-Ribose => H+ + ADP + D-Ribose 5-phosphate in the cytoplasm. ATP:D-ribose 5-phosphotransferase (EC 2.7.1.15), encoded by BMWSH_4321.
- ATP + D-Ribose 5-phosphate => H+ + AMP + 5-Phospho-alpha-D-ribose 1-diphosphate in the cytoplasm. ribose-phosphate pyrophosphokinase (EC 2.7.6.1), encoded by BMWSH_5160.
- D-Ribose 5-phosphate <=> D-Ribose 1-phosphate in the cytoplasm. phosphoglucomutase (EC 5.4.2.2, 5.4.2.7), encoded by (BMWSH_4109 or BMWSH_4698) or BMWSH_0836.
- D-Galacturonate <=> D-Tagaturonate in the cytoplasm. glucuronate isomerase (uxaC) (EC 5.3.1.12), encoded by BMWSH_1755 or BMWSH_3361.
- NADH + H+ + D-Tagaturonate <=> NAD+ + D-Altronate in the cytoplasm. tagaturonate reductase (EC 1.1.1.58), encoded by BMWSH_3358.
- D-Altronate => H2O + 2-Dehydro-3-deoxy-D-gluconate in the cytoplasm. D-Altronate hydro-lyase (EC 4.2.1.7), encoded by BMWSH_3357.
- ATP + 2-Dehydro-3-deoxy-D-gluconate => H+ + ADP + 2-Dehydro-3-deoxy-6-phospho-D-gluconate in the cytoplasm. 2-dehydro-3-deoxygluconokinase (EC 2.7.1.45), encoded by peg.2294.
- 2-Dehydro-3-deoxy-6-phospho-D-gluconate => Pyruvate + D-Glyceraldehyde 3-phosphate in the cytoplasm. 2-dehydro-3-deoxyphosphogluconate aldolase / 4-hydroxy-2-oxoglutarate aldolase (eda) (EC 4.1.2.14), encoded by BMWSH_2236 or BMWSH_3191.
- D-xylulose <=> D-Xylose in the cytoplasm. Xylose isomerase (EC 5.3.1.5), no gene assigned.
- H+ + NADPH + D-Xylose <=> NADP+ + Xylitol in the cytoplasm. aldehyde reductase (Xylitol) (EC 1.1.1.21), no gene assigned.
- ATP + D-xylulose => H+ + ADP + D-Xylulose 5-phosphate in the cytoplasm. xylulokinase (EC 2.7.1.17), encoded by BMWSH_3194.
- L-Arabinose <=> L-Ribulose in the cytoplasm. L-arabinose isomerase (EC 5.3.1.4), encoded by BMWSH_1638.
- ATP + L-Ribulose => H+ + ADP + L-Ribulose 5-phosphate in the cytoplasm. L-ribulokinase (EC 2.7.1.16), no gene assigned.
- NAD+ + D-Mannonate <=> NADH + H+ + D-Fructuronate in the cytoplasm. D-Mannonate:NAD+ 5-oxidoreductase (EC 1.1.1.57), encoded by peg.1815.
- D-Glucuronate <=> D-Fructuronate in the cytoplasm. glucuronate isomerase (uxaC) (EC 5.3.1.12), encoded by BMWSH_1755 or BMWSH_3361.
- D-Mannonate => H2O + 2-Dehydro-3-deoxy-D-gluconate in the cytoplasm. D-mannonate hydro-lyase (EC 4.2.1.8), no gene assigned.
- ATP + D-Fructose 1-phosphate => H+ + ADP + D-Fructose 1,6-bisphosphate in the cytoplasm. 1-phosphofructokinase (EC 2.7.1.56), encoded by BMWSH_3119.
- H2O + Stachyose => D-Galactose + Raffinose in the cytoplasm. alpha-galactosidase (EC 3.2.1.22), encoded by BMWSH_2447 or BMWSH_4786.
- ATP + D-Galactose => H+ + ADP + alpha-D-Galactose 1-phosphate in the cytoplasm. galactokinase (EC 2.7.1.6), encoded by BMWSH_4567.
- H2O + Melibiitol <=> D-Sorbitol + D-Galactose in the cytoplasm. alpha-galactosidase (EC 3.2.1.22), encoded by BMWSH_2447 or BMWSH_4786.
- H2O + Epimelibiose <=> D-Galactose + D-Mannose in the cytoplasm. alpha-galactosidase (EC 3.2.1.22), encoded by BMWSH_2447 or BMWSH_4786.
- H2O + 3-beta-D-Galactosyl-sn-glycerol <=> D-Galactose + Glycerol in the cytoplasm. alpha-galactosidase (EC 3.2.1.22), encoded by BMWSH_2447 or BMWSH_4786.
- H2O + alpha-D-galactosyl-(1->3)-1D-myo-inositol <=> D-Galactose + myo-Inositol in the cytoplasm. alpha-galactosidase (EC 3.2.1.22), encoded by BMWSH_2447 or BMWSH_4786.
- NAD+ + myo-Inositol => NADH + H+ + 2,4,6/3,5-Pentahydroxycyclohexanone in the cytoplasm. myo-Inositol:NAD+ 2-oxidoreductase (EC 1.1.1.18), encoded by BMWSH_4752.
- 2,4,6/3,5-Pentahydroxycyclohexanone => H2O + 3D-(3,5/4)-Trihydroxycyclohexane-1,2-dione in the cytoplasm. inosose dehydratase (EC 4.2.1.44), encoded by BMWSH_4747 and BMWSH_4748 and BMWSH_4749.
- H2O + 3D-(3,5/4)-Trihydroxycyclohexane-1,2-dione => H+ + 2-Deoxy-5-keto-D-gluconic acid in the cytoplasm. diketodeoxyinositol hydrolase, encoded by BMWSH_4745 and BMWSH_4750 and BMWSH_4747 and BMWSH_4748.
- ATP + 2-Deoxy-5-keto-D-gluconic acid => H+ + ADP + 2-Deoxy-5-keto-D-gluconic acid 6-phosphate in the cytoplasm. 5-dehydro-2-deoxygluconokinase (EC 2.7.1.92), encoded by peg.4810 and peg.4818.
- 2-Deoxy-5-keto-D-gluconic acid 6-phosphate => 3-Oxopropanoate + Dihydroxyacetone phosphate in the cytoplasm. 5-dehydro-2-deoxyphosphogluconate aldolase (EC 4.1.2.29), no gene assigned.
- NAD+ + CoA + 3-Oxopropanoate => NADH + CO2 + Acetyl-CoA in the cytoplasm. malonate-semialdehyde dehydrogenase (acetylating) / methylmalonate-semialdehyde dehydrogenase (EC 1.2.1.18, 1.2.1.27), encoded by BMWSH_0814 or BMWSH_4751.
- H2O + Raffinose => D-Galactose + Sucrose in the cytoplasm. alpha-galactosidase (EC 3.2.1.22), encoded by BMWSH_2447 or BMWSH_4786.
- H2O + Sucrose => D-Glucose + D-Fructose in the cytoplasm. alpha-glucosidase/beta-fructofuranosidase (sacA) (EC 3.2.1.26, 3.2.1.20), encoded by (BMWSH_1363 or BMWSH_3642) or (BMWSH_1557 or BMWSH_1764).
- Sucrose + Levan(n-1) => D-Glucose + Levan(n) in the cytoplasm. levansucrase (EC 2.4.1.10), encoded by BMWSH_3639 or BMWSH_3674.
- H2O + Levan(m+n) <=> Levan(n) + Levan(m) in the cytoplasm. levanase (EC 3.2.1.65), encoded by BMWSH_3635 or BMWSH_3673.
- H2O + Raffinose => D-Fructose + Melibiose in the cytoplasm. beta-fructofuranosidase (sacA) (EC 3.2.1.26), encoded by BMWSH_1363 or BMWSH_3642.
- H2O + Melibiose => D-Glucose + D-Galactose in the cytoplasm. alpha-galactosidase (EC 3.2.1.22), encoded by BMWSH_2447 or BMWSH_4786.
- H2O + Stachyose => D-Fructose + Manninotriose in the cytoplasm. beta-fructofuranosidase (sacA) (EC 3.2.1.26), encoded by BMWSH_1363 or BMWSH_3642.
- H2O + Manninotriose => D-Galactose + Melibiose in the cytoplasm. alpha-galactosidase (EC 3.2.1.22), encoded by BMWSH_2447 or BMWSH_4786.
- H2O + Sucrose 6-phosphate => D-Glucose 6-phosphate + D-Fructose in the cytoplasm. beta-fructofuranosidase (sacA) (EC 3.2.1.26), encoded by BMWSH_1363 or BMWSH_3642.
- D-Galactarate => H2O + 5-dehydro-4-deoxy-D-glucarate in the cytoplasm. galactarate dehydratase (EC 4.2.1.42), no gene assigned.
- H+ + 5-dehydro-4-deoxy-D-glucarate => H2O + CO2 + 2,5-Dioxopentanoate in the cytoplasm. 5-Dehydro-4-deoxy-D-glucarate hydro-lyase (decarboxylating) (EC 4.2.1.41), no gene assigned.
- NAD+ + H2O + 2,5-Dioxopentanoate => NADH + 2 H+ + 2-Oxoglutarate in the cytoplasm. 2,5-dioxovalerate dehydrogenase (EC 1.2.1.26), no gene assigned.
- H2O + Trehalose 6-phosphate => D-Glucose 6-phosphate + D-Glucose in the cytoplasm. trehalose-6-phosphate hydrolase (EC 3.2.1.93), encoded by BMWSH_4226.
- NAD+ + meso-Tartaric acid <=> NADH + H+ + Oxaloglycolate in the cytoplasm. meso-tartaric acid:NAD+ oxidoreductase (EC 1.1.1.93), encoded by BMWSH_3323.
- NAD+ + L-tartarate <=> NADH + H+ + Oxaloglycolate in the cytoplasm. meso-tartaric acid:NAD+ oxidoreductase (EC 1.1.1.93), encoded by BMWSH_3323.
- NAD+ + Formate => NADH + CO2 in the cytoplasm. formate dehydrogenase (EC 1.2.1.2), encoded by BMWSH_0236.
- NAD+ + 2-Hydroxybutyrate => NADH + H+ + 2-Oxobutanoate in the cytoplasm. L-lactate dehydrogenase (EC 1.1.1.27), encoded by BMWSH_4712.
- H+ + O2 + Orthophosphate + 2-Oxobutanoate => H2O + CO2 + propanoyl phosphate in the cytoplasm. 2-oxobutanoate:oxygen 2-oxidoreductase (phosphorylating), no gene assigned.
- ATP + Propanoate <=> ADP + Propanoyl phosphate in the cytoplasm. acetate kinase (EC 2.7.2.15), encoded by BMWSH_0456.
- Orthophosphate + Propanoyl-CoA <=> CoA + Propanoyl phosphate in the cytoplasm. phosphate acetyltransferase (pta) (EC 2.3.1.8), encoded by BMWSH_0077.
- ATP + CoA + Propanoate => AMP + Diphosphate + Propanoyl-CoA in the cytoplasm. Propanoate:CoA ligase (AMP-forming) (EC 6.2.1.1), encoded by BMWSH_0436 or BMWSH_2756.
- NAD+ + CoA + (S)-Methylmalonate semialdehyde => NADH + H+ + (R)-Methylmalonyl-CoA in the cytoplasm. malonate-semialdehyde dehydrogenase (acetylating) / methylmalonate-semialdehyde dehydrogenase (EC 1.2.1.18, 1.2.1.27), encoded by BMWSH_0814 or BMWSH_4751.
- H2O + myo-Inositol phosphate => Orthophosphate + myo-Inositol in the cytoplasm. myo-inositol-phosphate phosphohydrolase (EC 3.1.3.25), encoded by BMWSH_3873.
- H+ + NADPH + L-Arabinose <=> NADP+ + L-Arabitol in the cytoplasm. aldehyde reductase (EC 1.1.1.21), no gene assigned.
- ATP + D-Tagatose 6-phosphate => H+ + ADP + D-Tagatose 1,6-bisphosphate in the cytoplasm. 6-phosphofructokinase (pfk)/1-phosphofructokinase (fruK), encoded by BMWSH_1235 or BMWSH_3119.
- NAD+ + H2O + Glycolaldehyde => NADH + 2 H+ + Glycolate in the cytoplasm. glycolaldehyde dehydrogenase (EC 1.2.1.21), no gene assigned.
- NAD+ + 2 H2O + D-Glucuronolactone => NADH + 3 H+ + D-glucarate in the cytoplasm. aldehyde dehydrogenase (NAD+) (EC 1.2.1.3), encoded by BMWSH_1811 or BMWSH_2860 or BMWSH_3108 or BMWSH_3238 or BMWSH_3664.
- D-glucarate => H2O + 5-dehydro-4-deoxy-D-glucarate in the cytoplasm. D-Glucarate hydro-lyase (EC 4.2.1.40), no gene assigned.
- Ammonia + NADH + CO2 + 5,10-Methylenetetrahydrofolate => NAD+ + Tetrahydrofolate + Glycine in the cytoplasm. glycine cleavage system (EC 1.8.1.4, 2.1.2.10), encoded by (BMWSH_0795 or BMWSH_3375 or BMWSH_3881) or BMWSH_0752.
- H2O + Lactose => D-Glucose + D-Galactose in the cytoplasm. beta-galactosidase (EC 3.2.1.23), encoded by BMWSH_3075 or BMWSH_3355.
- H2O + Maltose => 2 D-Glucose in the cytoplasm. alpha-glucosidase (EC 3.2.1.20), encoded by BMWSH_1557 or BMWSH_1764.
- NADH + H+ + Hydroxypyruvate <=> NAD+ + D-Glycerate in the cytoplasm. glyoxylate reductase (EC 1.1.1.26), encoded by BMWSH_0298.
- ATP + D-Glycerate => H+ + ADP + 3-Phospho-D-glycerate in the cytoplasm. glycerate kinase (EC 2.7.1.31), encoded by BMWSH_2433.
- H+ + Malonate => CO2 + Acetate in the cytoplasm. malonate decarboxylase, encoded by peg.4505 and peg.4506 and BMWSH_4448 and BMWSH_4449 and BMWSH_4450.
- NADH + H+ + Butanal <=> NAD+ + 1-Butanol in the cytoplasm. retinol dehydrogenase 8 (EC 1.1.1.-), encoded by BMWSH_2384 or BMWSH_2850.
- H+ + NADPH + D-Galacturonate <=> NADP+ + L-Galactonate in the cytoplasm. retinol dehydrogenase (EC 1.1.1.-), encoded by BMWSH_2393.
- H+ + L-Galactonate => H2O + L-Galactono-1,4-lactone in the cytoplasm. esterase / lipase (EC 3.1.1.-), encoded by BMWSH_0390 or BMWSH_2185 or BMWSH_3405.
- H2O + D-Glucuronolactone => H+ + D-Glucuronate in the cytoplasm. D-Glucuronolactone lactonohydrolase (EC 3.1.1.19), no gene assigned.
- H2O + cellotetraose => 2 cellobiose in the cytoplasm. cellotetraose degradation, no gene assigned.
- H2O + cellobiose => 2 D-Glucose in the cytoplasm. cellobiose beta-glucosidase, no gene assigned.
- H2O + turanose => D-Glucose + D-Fructose in the cytoplasm. Oligo-1,6-glucosidase, encoded by BMWSH_3792.
- H2O + cellotriose => D-Glucose + cellobiose in the cytoplasm. cellotriose, no gene assigned.